Reaction: 2 H(+) (MNXM1) + 2 lipoxin B4 (MNXM727336) = 2 14,15-DiHETE (MNXM33360) + O2 (MNXM735438)
Mass and charge balanced.

The same reaction in each source database:
- BiGG: 2 Lipoxin B4(1-) = O2 O2 + 2 14,15-DiHETE

Names: Arachidonate 5-Lipoxygenase; RE3044

Source identifiers: BiGG RE3044C, BiGG RE3044N
MetaNetX MNXR103782
